Complex: ITGB5-PTK2 complex
Species: Homo sapiens
Database: CORUM
Description: VEGF induces the formation of the FAK-beta5 integrin complex.
Synonyms: FAK-beta5 integrin complex, VEGF induced
Functions: angiogenesis; cell-substrate junction assembly; cell surface receptor protein tyrosine kinase signaling pathway; cellular response to vascular endothelial growth factor stimulus
Drugs: Lorlatinib, a tyrosine kinase inhibitor and ROS1 inhibitor, impacts focal adhesion signaling (PMID: 37848034).
Cell line: brain
Purification: anti bait coimmunoprecipitation
Reference: PMID 12844492

Subunits (2):
- ITGB5 (integrin subunit beta 5): Integrin beta-5
- PTK2 (protein tyrosine kinase 2): Focal adhesion kinase 1
